Reaction class: N1a-N1b:*-O1b:C1y-C1y
KEGG reaction class RC03446 (atom-type changes at the reaction centre, the different atoms and the matched atoms)

Substrate-product pairs:
- dTDP-4-amino-4,6-dideoxy-D-glucose / dTDP-4-hydroxyamino-4,6-dideoxy-alpha-D-glucose

Reactions:
- dTDP-4-amino-4,6-dideoxy-D-glucose + Reduced ferredoxin + Oxygen <=> dTDP-4-hydroxyamino-4,6-dideoxy-alpha-D-glucose + Oxidized ferredoxin + H2O (R11468)
